Type: small molecule
Organism: Homo sapiens

Curated causal relations that act on it:
1. NADH-ubiquinone oxidoreductase-Mitochondrial respiratory chain complex I (complex: NDUFS8, NDUFAB1, NDUFA1, NDUFS4, NDUFB5, NDUFB3, NDUFC1, NDUFA2, NDUFS5, NDUFS7, NDUFS2, NDUFS6, NDUFB1, NDUFS3, NDUFB6, NDUFA3, NDUFB4, NDUFB8, NDUFB2, NDUFA7, NDUFC2, NDUFA10, NDUFB10, MT-ND1, MT-ND2, MT-ND3, MT-ND4L, MT-ND4, MT-ND5, MT-ND6, NDUFB7, NDUFV2, NDUFS1, NDUFV1, NDUFA8, NDUFV3, NDUFA6, NDUFA5, NDUFA9, NDUFA11, NDUFB11, NDUFA13, NDUFA12, NDUFB9) up-regulates the quantity of [this small molecule] by chemical modification.
  Evidence (PMID 12231006; Homo sapiens): The energy-transducing NADH: quinone (Q) oxidoreductase (complex I) is the largest and most complicated enzyme complex in the oxidative phosphorylation system. Complex I is a redox pump that uses the redox energy to translocate H(+) (or Na(+)) ions across the membrane, resulting in a significant contribution to energy production. Complex I is located at an entry point of the electron transport chain and initiates electron transfer by oxidizing NADH and the electrons are transferred to a lipid-soluble electron carrier quinone (coenzyme Q) as an electron acceptor.
2. NAMPT (Nicotinamide phosphoribosyltransferase) up-regulates the quantity of [this small molecule] by chemical modification.
  Evidence (PMID 12555668; Homo sapiens): Pre-B-cell colony-enhancing factor, whose expression is up-regulated in activated lymphocytes, is a nicotinamide phosphoribosyltransferase, a cytosolic enzyme involved in NAD biosynthesi
3. NADH(2-) (small molecule) up-regulates the quantity of [this small molecule] as its precursor.
  Evidence (PMID 12231006; Homo sapiens): The energy-transducing NADH: quinone (Q) oxidoreductase (complex I) is the largest and most complicated enzyme complex in the oxidative phosphorylation system. Complex I is a redox pump that uses the redox energy to translocate H(+) (or Na(+)) ions across the membrane, resulting in a significant contribution to energy production. Complex I is located at an entry point of the electron transport chain and initiates electron transfer by oxidizing NADH and the electrons are transferred to a lipid-soluble electron carrier quinone (coenzyme Q) as an electron acceptor.
4. ALDH9A1 (4-trimethylaminobutyraldehyde dehydrogenase) down-regulates the quantity of [this small molecule] by chemical modification.
  Evidence (PMID 11802770; Homo sapiens): Aldolytic cleavage of HTML yields 4-trimethylaminobutyraldehyde (TMABA) and glycine, a reaction catalysed by HTML aldolase (HTMLA; EC 4.1.2.'X'). Dehydrogenation of TMABA by TMABA dehydrogenase (TMABA-DH; EC 1.2.1.47) results in the formation of 4-Ntrimethylaminobutyrate (butyrobetaine).
5. BDH2 (Dehydrogenase/reductase SDR family member 6) down-regulates the quantity of [this small molecule] by chemical modification.
  Evidence (PMID 16380372; Homo sapiens): Human DHRS6 is a previously uncharacterized member of the short chain dehydrogenases/reductase family and displays significant homologies to bacterial hydroxybutyrate dehydrogenases. Substrate screening reveals sole NAD+-dependent conversion of (R)-hydroxybutyrate to acetoacetate with Km values of about 10 mm, consistent with plasma levels of circulating ketone bodies in situations of starvation or ketoacidosis.
6. HADH (Hydroxyacyl-coenzyme A dehydrogenase, mitochondrial) down-regulates the quantity of [this small molecule] by chemical modification.
  Evidence (PMID 16176262; Homo sapiens): 3-Hydroxyacyl-CoA dehydrogenase (HAD) functions in mitochondrial fatty acid beta-oxidation by catalyzing the oxidation of straight chain 3-hydroxyacyl-CoAs.
7. MDH1 (Malate dehydrogenase, cytoplasmic) down-regulates the quantity of [this small molecule] by chemical modification.
  Evidence (PMID 24068518; Homo sapiens): Malate is dehydrogenated to produce oxaloacetate by the enzyme Malate Dehydrogenase. In this reaction NAD is converted to NADH2. Oxaloacetate formed in this reaction reacts with acetyl-CoA to form citrate in order to start another round of the citric acid cycle
8. MDH2 (Malate dehydrogenase, mitochondrial) down-regulates the quantity of [this small molecule] by chemical modification.
  Evidence (PMID 24068518; Homo sapiens): Malate is dehydrogenated to produce oxaloacetate by the enzyme Malate Dehydrogenase. In this reaction NAD is converted to NADH2. Oxaloacetate formed in this reaction reacts with acetyl-CoA to form citrate in order to start another round of the citric acid cycle
9. Trifunctional enzyme (complex: HADHA, HADHB) down-regulates the quantity of [this small molecule] by chemical modification.
  Evidence (PMID 29551309; Homo sapiens): The second step in the β-oxidation of fatty acids is the hydration of the trans-double bond to generate a 3-l-hydroxyacyl-coA ester, catalyzed by enoyl-coA hydratase. In the third step, 3-l-hydroxyacyl-coA dehydrogenase catalyzes the oxidation of the 3-l-hydroxyacyl-coA ester to a 3-ketoacyl-coA intermediate while NADH is generated from NAD+. The fourth and final step is the thiolytic cleavage of the chain by a ketothiolase, generating acetyl-coA and a fatty-acyl-coA two carbon atoms shorter. This shortened acyl-coA ester may start again the oxidation cycle. (Fig. 3) In humans, a single enzyme catalyzes the three last steps in the β-oxidation of long-chain fatty acids, the mitochondrial trifunctional protein (MTP) complex

Regulated entity: NAD(1-)
Identifier: CHEBI:57540